Isoprene biosynthesis
Organism: Homo sapiens
Source: UniProt keyword, keyword

Members (7):
1. COQ2, FDPS, GGPS1, IDI1, IDI2, PDSS1, PDSS2